RHBDL1 (Homo sapiens): relations recorded in Comparative Toxicogenomics Database
This database curates links between chemicals and genes. Its gene-to-gene pairs are inferred by rule, often only because both genes are linked to the same chemical, so the cited papers may not show a direct effect.

RHBDL1 has its expression controlled by TGFB1 [PMID 30165855].
RHBDL1 has its state changed by AQP7 [PMID 11972053, 32406909]; AQP9 [PMID 11972053, 19341753, 32406909]; AS3MT [PMID 28537708, 32406909]; CTSL [PMID 23968587, 32406909]; GSTO1 [PMID 16930657, 32406909]; PNP [PMID 12928150, 19248796, 32406909]; SLCO1B1 [PMID 16479312, 32406909].
RHBDL1 is affected by 17beta-estradiol [PMID 30165855]; acrylamide [PMID 32763439]; aristolochic acid A [PMID 33212167]; arsenite(3-) [PMID 32406909]; benzo[a]pyrene [PMID 27901495]; dicrotophos [PMID 28302478]; disodium selenite [PMID 18175754]; lead(0) [PMID 28903495]; ozone [PMID 35430440]; sodium arsenite [PMID 34032870]; sulforaphane [PMID 31838189]; sunitinib [PMID 31533062]; tris(2-butoxyethyl) phosphate [PMID 29024780]; valproic acid [PMID 29154799].
RHBDL1 is in a complex with G3BP1.